A mathematical model (Escherichia coli)

Compartments: cell (size 1) GO:0005623

Species
- EI: initial 3; UniProt P08839 ptsI
- PyrPI: initial 0; UniProt P08839 ptsI; KEGG C00074; CHEBI:18021; KEGG C00615
- EIP: initial 2; UniProt P08839 ptsI
- HPr: initial 25; UniProt P07006 ptsH
- EIPHPr: initial 0; UniProt P07006 ptsH; UniProt P08839 ptsI
- HPrP: initial 25; UniProt P07006 ptsH; KEGG C00615
- EIIA: initial 20; UniProt P69783 crr
- HPrPIIA: initial 0; UniProt P07006 ptsH; UniProt P69783 crr
- EIIAP: initial 20; UniProt P69783 crr
- EIICB: initial 5; UniProt P69786 ptsG
- EIIAPIICB: initial 0; UniProt P69786 ptsG; UniProt P69783 crr
- EIICBP: initial 5; UniProt P69786 ptsG
- EIICBPGlc: initial 0; CHEBI:17234; UniProt P69786 ptsG; KEGG C00293
- PEP: initial 2800; fixed; CHEBI:18021; KEGG C00074
- Pyr: initial 900; fixed; CHEBI:15361; KEGG C00022
- GlcP: initial 50; fixed; CHEBI:14314; KEGG C00092
- Glc: initial 500; fixed; CHEBI:17234; KEGG C00293

Reactions
1. v1: PEP + EI <=> PyrPI
   rate = compartment * (k1f * PEP * EI - k1r * PyrPI)
   with k1f = 1960, k1r = 480000
   EC 2.7.3.9, GO:0018106, GO:0008965, GO:0016772, KEGG R02628
2. v2: PyrPI <=> EIP + Pyr
   rate = compartment * (k2f * PyrPI - k2r * Pyr * EIP)
   with k2f = 108000, k2r = 294
   EC 2.7.3.9, GO:0016772, GO:0008965, GO:0018106, KEGG R02628
3. v3: HPr + EIP <=> EIPHPr
   rate = compartment * (k3f * EIP * HPr - k3r * EIPHPr)
   with k3f = 14000, k3r = 14000
   GO:0016772, GO:0018106
4. v4: EIPHPr <=> HPrP + EI
   rate = compartment * (k4f * EIPHPr - k4r * EI * HPrP)
   with k4f = 84000, k4r = 3360
   GO:0016772, GO:0018106
5. v5: HPrP + EIIA <=> HPrPIIA
   rate = compartment * (k5f * HPrP * EIIA - k5r * HPrPIIA)
   with k5f = 21960, k5r = 21960
   GO:0018106, GO:0016772
6. v6: HPrPIIA <=> EIIAP + HPr
   rate = compartment * (k6f * HPrPIIA - k6r * HPr * EIIAP)
   with k6f = 4392, k6r = 3384
   GO:0018106, GO:0016772
7. v7: EIICB + EIIAP <=> EIIAPIICB
   rate = compartment * (k7f * EIIAP * EIICB - k7r * EIIAPIICB)
   with k7f = 880, k7r = 880
   GO:0018106, GO:0016772
8. v8: EIIAPIICB <=> EIICBP + EIIA
   rate = compartment * (k8f * EIIAPIICB - k8r * EIIA * EIICBP)
   with k8f = 2640, k8r = 960
   GO:0016772, GO:0018106
9. v9: EIICBP + Glc <=> EIICBPGlc
   rate = compartment * (k9f * EIICBP * Glc - k9r * EIICBPGlc)
   with k9f = 260, k9r = 389
   GO:0016772, GO:0046835
10. v10: EIICBPGlc <=> EIICB + GlcP
   rate = compartment * (k10f * EIICBPGlc - k10r * EIICB * GlcP)
   with k10f = 4800, k10r = 0.0054
   GO:0016772, GO:0046835

This is Rohwer2000_Phosphotransferase_System (BioModels BIOMD0000000038).

Organism: Escherichia coli
Publication: PMID 10889194
Annotated as: KEGG eco02060, GO:0009401, GO:0010827

SBML level 2 code generated for the JWS Online project by Jacky Snoep using PySCeS
Run this model online at http://jjj.biochem.sun.ac.za
To cite JWS Online please refer to: Olivier, B.G. and Snoep, J.L. (2004) Web-based modelling using JWS Online, Bioinformatics, 20:2143-2144